Potential Role for HUWE1 in Modulating Cisplatin Sensitivity
A Potential Role for HUWE1 in Modulating Cisplatin Sensitivity. Stijn Wenmaekers, et al. Cells. 2021 May;10(5):1262. PMC8160634, F2

HUWE1 regulates mediators of the ATR-Chk1 signaling pathway that is activated at stalled RFs. (1) Upon RF stalling at intra- or interstrand crosslinks, ATR is recruited to the lesion and activated by TOPBP1. Cdc6 functions as a chromatin receptor for ATR. Chk1 is phosphorylated by ATR and triggers a response cascade to mitigate replication stress. This includes modulation of the cell cycle, DNA damage repair, inhibition of global origin firing and RF stabilization/remodeling. Pol β is responsible for TLS at stalled RFs. (2) HUWE1 negatively regulates Cdc6, TOPBP1 and Chk1 via polyubiquitination. Alternatively, Chk1 is activated to lesser extend by HUWE1-mediated polyubiquitination. Pol β is monoubiquitinated by HUWE1 prior to Hsc70-interacting protein-mediated polyubiquitination for proteasomal degradation. HUWE1 depletion could hyperactivate the ATR-Chk1 axis via enhancement of its targets.

Possible Homo sapiens genes, matched automatically to the figure's text: CDC6, ATR, TOPBP1, POLB, HUWE1
